Koduru2022 - Lactococcus lactis subsp. cremoris NZ9000 (BioModels MODEL2210190009): Arginine and proline metabolism
Organism: Lactococcus cremoris subsp. cremoris NZ9000
11 reactions and 9 genes.

- N Acetyl L glutamate 5 semialdehyde + NADP+ + Phosphate <=> N Acetyl L glutamyl 5 phosphate + H + Nicotinamide adenine dinucleotide phosphate reduced in the cytoplasm. N acetyl g glutamyl phosphate reductase (EC 1.2.1.38), encoded by COBRAProtein55 [LLNZ_RS08815].
- N omega L Arginino succinate <=> L_Arginine + Fumarate in the cytoplasm. argininosuccinate lyase (EC 4.3.2.1), encoded by COBRAProtein84 [LLNZ_RS00755].
- L_Arginine + H2O => L_Citrulline + H + Ammonia in the cytoplasm. arginine deiminase (EC 3.5.3.6), encoded by COBRAProtein81 [LLNZ_RS11580].
- ATP + L_Glutamate => ADP + L Glutamate 5 phosphate in the cytoplasm. glutamate 5 kinase (EC 2.7.2.11), encoded by COBRAProtein272 [LLNZ_RS04540].
- L Glutamate 5 phosphate + H + Nicotinamide adenine dinucleotide phosphate reduced => L Glutamate 5 semialdehyde + NADP+ + Phosphate in the cytoplasm. glutamate 5 semialdehyde dehydrogenase (EC 1.2.1.41), encoded by COBRAProtein241 [LLNZ_RS04545].
- L Glutamate 5 semialdehyde <=> 1 Pyrroline 5 carboxylate + H2O + H in the cytoplasm. L glutamate 5 semialdehyde dehydratase spontaneous, no gene assigned.
- 1 Pyrroline 5 carboxylate + 2 H + Nicotinamide adenine dinucleotide reduced => NAD+ + L_Proline in the cytoplasm. L-Proline:NAD+ 5-oxidoreductase (EC 1.5.1.2), encoded by COBRAProtein414 [LLNZ_RS10345].
- N2 Acetyl L ornithine + L_Glutamate <=> N Acetyl L glutamate + L_Ornithine in the cytoplasm. ornithine transacetylase (EC 2.3.1.35), encoded by COBRAProtein412 [LLNZ_RS08810].
- N Acetyl L glutamate + ATP => N Acetyl L glutamyl 5 phosphate + ADP in the cytoplasm. acetylglutamate kinase (EC 2.7.2.8), encoded by COBRAProtein17 [LLNZ_RS08800].
- Acetyl_CoA + L_Glutamate => N Acetyl L glutamate + Coenzyme_A + H in the cytoplasm. N-acetylglutamate synthase (EC 2.3.1.1), encoded by COBRAProtein412 [LLNZ_RS08810].
- N2 Acetyl L ornithine + Carbamoyl_phosphate => N-acetylcitrulline + Diphosphate in the cytoplasm. carbamoyl phosphate N2 acetyl L ornithine carbamoyltransferase (EC 2.1.3.9), encoded by COBRAProtein536 [LLNZ_RS04455].

Genes: COBRAProtein17, COBRAProtein55, COBRAProtein81, COBRAProtein84, COBRAProtein241, COBRAProtein272, COBRAProtein412, COBRAProtein414, COBRAProtein536